TAS-116 inhibits oncogenic KIT signalling on the Golgi in both imatinib-naïve and imatinib-resistant gastrointestinal stromal tumours
TAS-116 inhibits oncogenic KIT signalling on the Golgi in both imatinib-naïve and imatinib-resistant gastrointestinal stromal tumours. Yurina Saito, et al. Br J Cancer. 2020 Mar 3;122(5):658-667. PMC7054534, Fig. 6

Newly synthesised mutant KIT traffics from the ER to the Golgi complex. After reaching the Golgi complex, mutant KIT can activate the PI3K-AKT pathway and ERK. Phosphorylated KIT in the Golgi complex requires HSP90 for stability. TAS-116 mediates the degradation of phosphorylated KIT.

Text mining of the figure suggests these Homo sapiens genes: MAPK3, MAPK1, AKT2, AKT3, AKT1, HSP90AA1, KIT
